MNXR121207: N-terminal methionine N(alpha)-acetyltransferase NatC

Reaction: acetyl-CoA + N-terminal L-methionyl-L-isoleucine residue = N-terminal N(alpha)-acetyl-L-methionyl-L-isoleucine residue + CoA
Not balanced or not checked.
Compounds:
- acetyl-CoA (MNXM1104266; chebi:57288), C23H34N7O17P3S, charge -4, SMILES CC(=O)SCCNC(=O)CCNC(=O)[C@H](O)C(C)(C)COP(=O)([O-])OP(=O)([O-])OC[C@H]1O[C@@H](N2C=NC3=C2N=CN=C3N)[C@H](O)[C@@H]1OP(=O)([O-])[O-]
- N-terminal L-methionyl-L-isoleucine residue (MNXM163487; chebi:133380), C11H22N2O2S*, charge 1, SMILES [*]C(=O)[C@@H](NC(=O)[C@@H]([NH3+])CCSC)[C@@H](C)CC
- N-terminal N(alpha)-acetyl-L-methionyl-L-isoleucine residue (MNXM163503; chebi:133379), C13H23N2O3S*, charge 0, SMILES [*]C(=O)[C@@H](NC(=O)[C@H](CCSC)NC(C)=O)[C@@H](C)CC
- CoA (MNXM727276; chebi:57287), C21H32N7O16P3S, charge -4, SMILES CC(C)(COP(=O)([O-])OP(=O)([O-])OC[C@H]1O[C@@H](N2C=NC3=C2N=CN=C3N)[C@H](O)[C@@H]1OP(=O)([O-])[O-])[C@@H](O)C(=O)NCCC(=O)NCCS
EC numbers: 2.3.1.256 (N-terminal methionine N(alpha)-acetyltransferase NatC)

The same reaction in each source database:
- MetaCyc RXN-17855: acetyl-CoA + an N-terminal-L-methionyl-L-isoleucyl-[protein] => an N-terminal Nalpha-acetyl-L-methionyl-L-isoleucyl-[protein] + coenzyme A + H+
